Data on one enzyme class from the literature (BRENDA) (part 9 of 9)
Reaction: hydrolysis of (1->3)-beta-D-glucosidic linkages in (1->3)-beta-D-glucans
Natural substrates and products in Streptomyces sp. Mo: curdlan + H2O -> laminarioligosaccharides + laminaribiose (the enzyme hydrolyzes selectively curdlan containing only beta-1,3 linkages; product: hydrolysis of curdlan powder results in the accumulation of laminaribiose) [Kurakake 2013]
Substrates and products in Streptomyces sp. Mo: Laminaria digitata laminarin + H2O -> laminarioligosaccharides (contains a small amount of beta-1,6 linkages compared with curdlan) [Kurakake 2013]; laminariheptaose + H2O -> laminaripentaose + laminaribiose [Kurakake 2013]; laminarihexaose + H2O -> laminaritetraose + laminaribiose [Kurakake 2013]; Eisenia bicyclis laminarin, with a higher amount of beta-1,6-linkages, is no substrate for the enzyme. Trisaccharide is inevitably released from the hydrolysis of laminarioligosaccharides with 5 to 7 degrees of polymerization. Although the enzyme cleaves off disaccharide from tetrasaccharide, the reaction rate is lower than those of laminaripentaose to laminariheptaose. The results indicate that the active site of Mo endo-beta-1,3-glucanase can efficiently recognize glucosyl residue chain of greater than laminaripentaose and hydrolyzes the beta-1,3 linkage between the 3rd and 4th glucosyl residue [Kurakake 2013]
Natural substrates and products in Cellulosimicrobium cellulans E4-5: curdlan + H2O -> glucobiose + glucotriose (degradation) [Li 2018]; cGluE shows high endo-beta-(1->3) glucanase activity and low beta-1,4 and beta-1,6 glucanase activities with broad substrate specificity for glucan, including curdlan, laminarin and beta-(1->3)/(1->6)-glucan, and the highest catalytic activity for curdlan. The enzyme exerts beta-(1->3)-glucan-degrading activity [Li 2018]
Substrates and products in Cellulosimicrobium cellulans E4-5: barley beta-glucan + H2O -> ? (16.20% activity compared to curdlan) [Li 2018]; laminarin + H2O -> ? (beta-(1->3)-glucose, 44.47% activity compared to curdlan) [Li 2018]; cGluE shows high endo-beta-(1->3) glucanase activity and low beta-1,4 and beta-1,6 glucanase activities with broad substrate specificity for glucan, including curdlan, laminarin and beta-(1->3)/(1->6)-glucan, e.g. chitosan from crab shell and water-soluble starch from Ipomoea batatas, and the highest catalytic activity for curdlan. Degradation mode analysis indicates that CcGluE is more likely to hydrolyse glucopentaose and reveals that CcGluE is an endoglucanase. Curdlan is insoluble because of its special structure, which greatly limits the efficiency of the enzyme degradation of curdlan, but a homogenising pre-treatment method with curdlan, improves the degradation efficiency of CcGluE for curdlan powder by 7.1fold, overview. No activity with inulin, microcrystalline cellulose, carboxymethylcellulose, gel-chitin, and alpha-chitin [Li 2018]
Substrates and products in Lemna minor: laminarin + H2O -> ? [Guenter 2008]
Activators (+) in Lemna minor: sodium salicylate (increases induction of both intracellular and extracellular beta 1,3-glucanases in calli) [Guenter 2008]
Source tissue in Lemna minor: callus [Guenter 2008]
Substrates and products in Silene vulgaris: laminarin + H2O -> ? [Guenter 2008]
Activators (+) in Silene vulgaris: sodium salicylate (increases induction of both intracellular and extracellular beta 1,3-glucanases in calli) [Guenter 2008]
Source tissue in Silene vulgaris: callus [Guenter 2008]
Natural substrates and products in Paenibacillus sp. CCRC 17245 BCRC: laminarin + H2O -> ? [Cheng 2009b]
Substrates and products in Paenibacillus sp. CCRC 17245 BCRC: avicel + H2O -> ? (i.e. microcrystalline cellulose) [Cheng 2009b]; chitin + H2O -> ? [Cheng 2009b]; lichenan + H2O -> ? [Cheng 2009b]
Substrates and products in Delftia tsuruhatensis MV01: beta-1,3-glucan + H2O -> ? (sources: Pediococcus parvalus and yeast) [Blaettel 2011]; carboxymethyl pachyman + H2O -> ? (135% of the activity with laminarin) [Blaettel 2011]; laminarin + H2O -> D-glucose + laminarioligosaccharides [Blaettel 2011]; enzyme cleaves cell wall debris of yeast Pichia fermentans, Zygosaccharomyces bailii, Saccharomycodes ludwigii, Dekkera bruxellensis. No substrate: xylan, pustulan, carboxymethyl cellulose, dextran [Blaettel 2011]
Substrates and products in Thermotoga petrophila RKU-1: beta-D-glucan + H2O -> ? [Cota 2011]; laminarin + H2O -> D-glucose + laminaribiose + laminaritriose (product: major products, enzyme most frequently attacks the bond between the 3rd and 4th residue from the non-reducing end) [Cota 2011]; lichenan + H2O -> ? [Cota 2011]; specific cleavage of internal beta-1,3-bonds. No substrate: avicel, carboxymethyl cellulose and cellopentaose, xylan, arabinan and manan containing polysaccharides [Cota 2011]
Substrates and products in Trichoderma reesei GIMCC 3.498: beta-1,3-glucan + H2O -> ? (25% of the activity with curdlan) [Li 2014]; curdlan + H2O -> laminaritriose + laminaribiose (water-insoluble curdlan, best substrate; product: main products, plus minor amounts of D-glucose and laminaritetraose) [Li 2014]; laminarin + H2O -> laminaribiose + laminaritriose (5% of the activity with curdlan) [Li 2014]; pachyman + H2O -> ? (5% of the activity with curdlan) [Li 2014]
Function in Lotus japonicus: physiological function (isoform Glu1 is expressed in response to Mesorhizobium loti infection and functions outside root tissues, resulting in the inhibition of infection) [Osuki 2016]
Expression in Lotus japonicus: in a split-root system, isoform Glu1 expression peaks when autoregulation of nodulation is fully induced. Expression is greater in transgenic roots expressing CLE-RS1, a gene that induces autoregulation of nodulation, than in untransformed roots. Glu1 is not induced in a hypernodulating mutant inoculated with Mesorhizobium loti [Osuki 2016]
Source tissue in Lotus japonicus: root (enzyme associates with Mesorhizobium loti on the root hairs) [Osuki 2016]
Substrates and products in Laceyella putida JAM FM3001: curdlan + H2O -> laminaribiose + laminaritriose (100% activity) [Kobayashi 2016]; laminarin + H2O -> ? (47.6% activity compared to curdlan) [Kobayashi 2016]; no activity with xylan, colloidal chitin, carboxymethylcellulose, polygalacturonic acid, and pectin [Kobayashi 2016]; pachyman + H2O -> ? (most favored substrate, 223% activity compared to curdlan) [Kobayashi 2016]
Substrates and products in Jatropha curcas: laminarin + H2O -> ? [Soares 2016]
Expression in Jatropha curcas: up-regulated (the activity of beta-1,3-glucanase in response to methyl jasmonate is positively affected in all concentrations only after 48 h treatment, while in response to salicylic acid it shows induction for 2 tested concentration (1 and 5 mM) during the first 24 h. At time of 48 h treatment only 5 mM is effective to induce this particular enzyme) [Soares 2016]
Source tissue in Jatropha curcas: leaf (tissue extracts) [Soares 2016]
Temperature optimum in Jatropha curcas: 50 °C (assay at) [Soares 2016]
Source tissue in Ganoderma lucidum: fruit body [Kumakura 2019]
Subunits in Ganoderma lucidum: x * 29746, calculated from amino acid sequence [Kumakura 2019]
pI in Ganoderma lucidum: 8.7 (calculated from amino acid sequence) [Kumakura 2019]
Substrates and products in Acetivibrio thermocellus F7: barley beta-glucan + H2O -> ? [Fuchs 2003]; laminarin + H2O -> ? (13% of activity compared to barley beta-glucan) [Fuchs 2003]; lichenan + H2O -> ? (90% of activity compared to barley beta-glucan) [Fuchs 2003]
Crystal structure in Mycobacterium tuberculosis: structure of Rv0315 at 1.70 A resolution. Rv0315 is an inactive beta-1,3-glucanase of the glycoside hydrolase 16 (GH16) family. Rv0315 has a large open groove, and this particular topology cannot bind oligosaccharide chains in solution, thus explaining the lack of detectable hydrolytic activity towards its substrate [Dong 2015]
Application in Mycobacterium tuberculosis: medicine (the enzyme is an immunostimulatory antigen. Glu-176, a conserved catalytic residue in GH16 endo-beta-1,3-glucanases, is essential for Rv0315 to induce immunological responses) [Dong 2015]
Substrates and products in Pseudomonas aeruginosa CAU 342A: curdlan + H2O -> ? (100% activity. When curdlan is used as the substrate, hydrolysis products mainly range from glucose to tetrasaccharide) [Yi 2018]; laminarin + H2O -> ? (72.2% activity compared to curdlan. When laminarin is used as the substrate, major products are a series of beta-1,3-oligosaccharides with degree of polymerization from 1 to 5) [Yi 2018]; the enzyme does not display activity towards agarose, pachyman, Zymosan A, barley beta-glucan, and (carboxymethyl)cellulose [Yi 2018]
Substrates and products in Trichoderma harzianum Rifai T24: laminarin + H2O -> ? [El-Katatny 2001]; specifically cleaves beta-1,3-linkages in polysaccharides [El-Katatny 2001]
Substrates and products in Saccharomyces cerevisiae YPA84: laminarin + H2O -> laminaribiose + laminaritriose + laminaritetraose (product: main reaction products) [Martin-Cuadrado 2008]; laminaribiose and laminaritriose are no substrates, laminaritetraose is very inefficiently cleaved [Martin-Cuadrado 2008]
Substrates and products in Gecarcoidea natalis Pocock 1888: laminarin + H2O -> D-glucose + laminarioligosaccharides [Allardyce 2008]; laminarinase mainly hydrolyses beta?1,3-glycosidic bonds, with negligible activity towards beta-1,4-glycosidic bonds [Allardyce 2008]
Substrates and products in Thermotoga maritima MSB8 / DSM 3109 / ATCC 43589: laminarin + H2O -> laminaritriose + ? (the mutant enzyme W203F fused to 1,3-beta-D-glucanase catalytic domain shows a 3.6fold increase in specific activity against laminarin as compared with the 1,3-beta-D-glucanase catalytic domain alone with laminaritriose as the major product; product: major product) [Liu 2012]; lichenan + H2O -> ? [Liu 2012]
Natural substrates and products in Drosera rotundifolia VikuĀlan JƤrvi: laminarin + H2O -> ? [Michalko 2013]; the enzyme is inducible with a complex plant beta-glucan laminarin from which it releases simple saccharides when supplied to leaves as a substrate [Michalko 2013]
Inhibitors (-) in Piper colubrinum: Phytophthora capsici secretes a glucanase inhibitor protein (GIP), which is capable of inhibiting defence proteins like endoglucanases. Inhibition by glucanase inhibitor protein is mainly caused by recognition of an arginine as well as an isoleucine residue during the interaction of the two proteins, molecular docking studies [Johnson George 2016]
Crystal structure in Piper colubrinum: modeling of structure and docking studies of glucanase inhibitor protein from Phytophthora capsici. Inhibition by glucanase inhibitor protein is mainly caused by recognition of an arginine as well as an isoleucine residue during the interaction of the two proteins [Johnson George 2016]
Substrates and products in Bacillus tequilensis CGX 5-2: barley beta-glucan + H2O -> ? [Niu 2017, Niu 2018]
Substrates and products in Alkalihalobacillus clausii NM-1: (1-3)-beta-D-glucan + H2O -> laminaritriose + laminaritetraose (if derived from marine organisms, other(1-3)-beta-D-glucans are not substrate; product: main products) [Miyanishi 2003]
Substrates and products in Nocardiopsis sp. F96: laminarin + H2O -> D-glucose + ? [Fibriansah 2007]
Substrates and products in Arthrobacter sp. NHB-10: laminarin + H2O -> D-glucose + ? [Okazaki 2007]
Substrates and products in Trichoderma koningii ALL 13: laminarin + H2O -> D-glucose + ? [Monteiro 2006]
Substrates and products in Paenibacillus barengoltzii CAU904: curdlan + H2O -> ? [Qin 2017]
Substrates and products in Schizophyllum commune GIM5.43: schizophyllan + H2O -> ? [He 2018]

Enzyme: EC 3.2.1.39: glucan endo-1,3-beta-D-glucosidase.
Protein in Streptomyces sp. Mo: curdlan-hydrolyzing strain Mo is separated from soil [Kurakake 2013]
Protein in Cellulosimicrobium cellulans E4-5: G1ED17 (i.e. Arthrobacter luteus) [Li 2018]
Protein in Lemna minor: studied in [Guenter 2008]
Names used in Lemna minor: beta-1,3-glucanase [Guenter 2008]
Protein in Silene vulgaris: (Moench) Garcke, strain Oberna behen (L.) Ikonn [Guenter 2008]
Names used in Silene vulgaris: beta-1,3-glucanase [Guenter 2008]
Protein in Paenibacillus sp. CCRC 17245 BCRC: lamA (Q000P7) (gene lamA) [Cheng 2009b]
Protein in Delftia tsuruhatensis MV01: studied in [Blaettel 2011]
Protein in Thermotoga petrophila RKU-1: Tpet_0899 (A5IL44) (member of glycosyl hydrolase family 16) [Cota 2011]
Protein in Trichoderma reesei GIMCC 3.498: studied in [Li 2014]
Protein in Lotus japonicus: studied in [Osuki 2016]
Names used in Lotus japonicus: Glu1 [Osuki 2016]
Protein in Laceyella putida JAM FM3001: A0A0P0UPC6 [Kobayashi 2016]
Protein in Jatropha curcas: studied in [Soares 2016]
Protein in Ganoderma lucidum: studied in [Kumakura 2019]
Names used in Ganoderma lucidum: beta-1,3-glucanase [Kumakura 2019]
Protein in Acetivibrio thermocellus F7: licA (Q59328) (induction of enzyme by glucans containing 1-3-linkages) [Fuchs 2003]
Protein in Mycobacterium tuberculosis: Rv0315 (O07242) [Dong 2015]
Names used in Mycobacterium tuberculosis: Rv0315 [Dong 2015]
Protein in Pseudomonas aeruginosa CAU 342A: A0A223GEG1 [Yi 2018]
Protein in Trichoderma harzianum Rifai T24: Rifai T24 [El-Katatny 2001]
Protein in Saccharomyces cerevisiae YPA84: studied in [Martin-Cuadrado 2008]
Protein in Gecarcoidea natalis Pocock 1888: studied in [Allardyce 2008]
Protein in Thermotoga maritima MSB8 / DSM 3109 / ATCC 43589: gene TmLam [Liu 2012]
Protein in Drosera rotundifolia VikuĀlan JƤrvi: studied in [Michalko 2013]
Protein in Piper colubrinum: studied in [Johnson George 2016]
Protein in Bacillus tequilensis CGX 5-2: studied in [Niu 2017]; A0A1W6AKT2 [Niu 2018]
Protein in Alkalihalobacillus clausii NM-1: NM-1 [Miyanishi 2003]
Protein in Nocardiopsis sp. F96: studied in [Fibriansah 2006, Fibriansah 2007]
Protein in Arthrobacter sp. NHB-10: gluA (A4PHQ5) [Okazaki 2007]
Protein in Trichoderma koningii ALL 13: studied in [Monteiro 2006]
Protein in Paenibacillus barengoltzii CAU904: A0A1S4NYE1 [Qin 2017]
Protein in Schizophyllum commune GIM5.43: studied in [He 2018]
Protein in Solanum tuberosum Desiree: gluB20-2 (Q70C53) (gene gluB20-2) [Wojtkowiak 2012]
Protein in Mycobacterium tuberculosis H37Rv: Rv0315 (O07242) [Dong 2015]
Protein in Debaryomyces hansenii ATCC 36239 / Debaryomyces hansenii CBS 767 / Debaryomyces hansenii IGC 2968 / Debaryomyces hansenii JCM 1990 / Debaryomyces hansenii NBRC 0083: DEHA2G18766g (Q6BHG6) (i.e. Torulaspora hansenii) [Corbaci 2018]

References:
[El-Katatny 2001] El-Katatny, M.H.; Gudelj, M.; Robra, K.H.; Elnaghy, M.A.; Gubitz, G.M. Characterization of a chitinase and an endo-beta-1,3-glucanase from Trichoderma harzianum Rifai T24 involved in control of the phytopathogen Sclerotium rolfsii (2001), Appl. Microbiol. Biotechnol., 56, 137-143.
[Miyanishi 2003] Miyanishi, N.; Hamada, N.; Kobayashi, T.; Imada, C.; Watanabe, E. Purification and characterization of a novel extracellular beta-1,3-glucanase produced by Bacillus clausii NM-1 isolated from ezo abalone Haliotis discus hannai (2003), J. Biosci. Bioeng., 95, 45-51.
[Fuchs 2003] Fuchs, K.P.; Zverlov, V.V.; Velikodvorskaya, G.A.; Lottspeich, F.; Schwarz, W.H. Lic16A of Clostridium thermocellum, a non-cellulosomal, highly complex endo-beta-1,3-glucanase bound to the outer cell surface (2003), Microbiology, 149, 1021-1031.
[Fibriansah 2006] Fibriansah, G.; Masuda, S.; Hirose, R.; Hamada, K.; Tanaka, N.; Nakamura, S.; Kumasaka, T. Crystallization and preliminary crystallographic analysis of endo-1,3-beta-glucanase from alkaliphilic Nocardiopsis sp. strain F96 (2006), Acta Crystallogr. Sect. F, F62, 20-22.
[Okazaki 2007] Okazaki, K.; Nishimura, N.; Matsuoka, F.; Hayakawa, S. Cloning and characterization of the gene encoding endo-beta-1,3-glucanase from Arthrobacter sp. NHB-10 (2007), Biosci. Biotechnol. Biochem., 71, 1568-1571.
[Monteiro 2006] Monteiro, V.N.; Ulhoa, C.J. Biochemical characterization of a beta-1,3-glucanase from Trichoderma koningii induced by cell wall of Rhizoctonia solani (2006), Curr. Microbiol., 52, 92-96.
[Martin-Cuadrado 2008] Martin-Cuadrado, A.B.; Fontaine, T.; Esteban, P.F.; del Dedo, J.E.; de Medina-Redondo, M.; del Rey, F.; Latge, J.P.; de Aldana, C.R. Characterization of the endo-beta-1,3-glucanase activity of S. cerevisiae Eng2 and other members of the GH81 family (2008), Fungal Genet. Biol., 45, 542-553.
[Fibriansah 2007] Fibriansah, G.; Masuda, S.; Koizumi, N.; Nakamura, S.; Kumasaka, T. The 1.3 A crystal structure of a novel endo-beta-1,3-glucanase of glycoside hydrolase family 16 from alkaliphilic Nocardiopsis sp. strain F96 (2007), Proteins Struct. Funct. Bioinform., 69, 683-690.
[Allardyce 2008] Allardyce, B.J.; Linton, S.M. Purification and characterisation of endo-beta-1,4-glucanase and laminarinase enzymes from the gecarcinid land crab Gecarcoidea natalis and the aquatic crayfish Cherax destructor (2008), J. Exp. Biol., 211, 2275-2287.
[Guenter 2008] Guenter, E.A.; Kapustina, O.M.; Popeyko, O.V.; Chelpanova, T.I.; Efimtseva, E.A.; Ovodov, Y.S. Induction of beta-1,3-glucanase in callus cultures in vitro (2008), Biochemistry (Moscow), 73, 826-832.
[Cheng 2009b] Cheng, Y.; Hsieh, F.; Meng, M. Functional analysis of conserved aromatic amino acids in the discoidin domain of Paenibacillus beta-1,3-glucanase (2009), Microb. Cell Fact., 8, 62.
[Blaettel 2011] Blaettel, V.; Larisika, M.; Pfeiffer, P.; Nowak, C.; Eich, A.; Eckelt, J.; Koenig, H. Beta-1,3-glucanase from Delftia tsuruhatensis strain MV01 and its potential application in vinification (2011), Appl. Environ. Microbiol., 77, 983-990.
[Cota 2011] Cota, J.; Alvarez, T.M.; Citadini, A.P.; Santos, C.R.; de Oliveira Neto, M.; Oliveira, R.R.; Pastore, G.M.; Ruller, R.; Prade, R.A.; Murakami, M.T.; Squina, F.M. Mode of operation and low-resolution structure of a multi-domain and hyperthermophilic endo-beta-1,3-glucanase from Thermotoga petrophila (2011), Biochem. Biophys. Res. Commun., 406, 590-594.
[Liu 2012] Liu, W.; Lin, Y.; Jeng, W.; Chen, J.; Wang, A.; Shyur, L. Engineering of dual-functional hybrid glucanases (2012), Protein Eng. Des. Sel., 25, 771-780.
[Wojtkowiak 2012] Wojtkowiak, A.; Witek, K.; Hennig, J.; Jaskolski, M. Two high-resolution structures of potato endo-1,3-beta-glucanase reveal subdomain flexibility with implications for substrate binding (2012), Acta Crystallogr. Sect. D, 68, 713-723.
[Kurakake 2013] Kurakake, M.; Yamanouchi, Y.; Kinohara, K.; Moriyama, S. Enzymatic Properties of beta-1,3-glucanase from Streptomyces sp. Mo (2013), J. Food Sci., 78, C502-C506.
[Michalko 2013] Michalko, J.; Socha, P.; Meszaros, P.; Blehova”, A.; Libantova”, J.; Moravci­kova, J.; Matus­kova, I. Glucan-rich diet is digested and taken up by the carnivorous sundew (Drosera rotundifolia L.): implication for a novel role of plant beta-1,3-glucanases (2013), Planta, 238, 715-725.
[Li 2014] Li, J.; Zhu, L.; Zhan, X.; Xu, M.; Lin, C.; Zheng, Z.; Li, W. Purification and characterization of a new endo-beta-1,3-glucanase exhibiting a high specificity for curdlan for production of beta-1,3-glucan oligosaccharides (2014), Food Sci. Biotechnol., 23, 799-806.
[Osuki 2016] Osuki, K.; Hashimoto, S.; Suzuki, A.; Araragi, M.; Takahara, A.; Kurosawa, M.; Kucho, K.; Higashi, S.; Abe, M.; Uchiumi, T. Gene expression and localization of a beta-1,3-glucanase of Lotus japonicus (2016), J. Plant Res., 129, 749-758.
[Johnson George 2016] Johnson George, K.; Rosana Babu, O.; Vijesh Kumar, I.P.; Santhosh Eapen, J.; Anandaraj, M. Interplay of genes in plant-pathogen interactions: In planta expression and docking studies of a beta 1,3 glucanase gene from Piper colubrinum and a glucanase inhibitor gene from Phytophthora capsici (2016), Physiol. Mol. Biol. Plants, 22, 567-573.
[Dong 2015] Dong, W.; Huang, J.; Li, Y.; Tan, Y.; Shen, Z.; Song, Y.; Wang, D.; Xiao, S.; Chen, H.; Fu, Z.F.; Peng, G. Crystal structural basis for Rv0315, an immunostimulatory antigen and inactive beta-1,3-glucanase of Mycobacterium tuberculosis (2015), Sci. Rep., 5, 15073.
[Kobayashi 2016] Kobayashi, T.; Uchimura, K.; Kubota, T.; Nunoura, T.; Deguchi, S. Biochemical and genetic characterization of beta-1,3 glucanase from a deep subseafloor Laceyella putida (2016), Appl. Microbiol. Biotechnol., 100, 203-214 .
[Niu 2017] Niu, C.; Zhu, L.; Hill, A.; Alex Speers, R.; Li, Q. Construction of a highly thermostable 1,3-1,4-beta-glucanase by combinational mutagenesis and its potential application in the brewing industry (2017), Biotechnol. Lett., 39, 113-122 .
[Qin 2017] Qin, Z.; Yang, D.; You, X.; Liu, Y.; Hu, S.; Yan, Q.; Yang, S.; Jiang, Z. The recognition mechanism of triple-helical beta-1,3-glucan by a beta-1,3-glucanase (2017), Chem. Commun. (Camb.), 53, 9368-9371 .
[Yi 2018] Yi, P.; Yan, Q.; Jiang, Z.; Wang, L. A first glycoside hydrolase family 50 endo-beta-1,3-D-glucanase from Pseudomonas aeruginosa (2018), Enzyme Microb. Technol., 108, 34-41 .
[Niu 2018] Niu, C.; Liu, C.; Li, Y.; Zheng, F.; Wang, J.; Li, Q. Production of a thermostable 1,3-1,4-beta-glucanase mutant in Bacillus subtilis WB600 at a high fermentation capacity and its potential application in the brewing industry (2018), Int. J. Biol. Macromol., 107, 28-34 .
[Soares 2016] Soares, A.; Oliveira, J.; Gondim, D.; Domingues, D.; Machado, O.; Jacinto, T. Assessment of stress-related enzymes in response to either exogenous salicylic acid or methyl jasmonate in Jatropha curcas L. leaves, an attractive plant to produce biofuel (2016), South Afr. J. Bot., 105, 163-168 .
[Li 2018] Li, K.; Chen, W.; Wang, W.; Tan, H.; Li, S.; Yin, H. Effective degradation of curdlan powder by a novel endo-beta-1->3-glucanase (2018), Carbohydr. Polym., 201, 122-130 .
[Corbaci 2018] Corbaci, C.; Ucar, F.B. Purification, characterization and in vivo biocontrol efficiency of killer toxins from Debaryomyces hansenii strains (2018), Int. J. Biol. Macromol., 119, 1077-1082 .
[Kumakura 2019] Kumakura, K.; Hori, C.; Matsuoka, H.; Igarashi, K.; Samejima, M. Protein components of water extracts from fruiting bodies of the reishi mushroom Ganoderma lucidum contribute to the production of functional molecules (2019), J. Sci. Food Agric., 99, 529-535 .
[He 2018] He, L.; Wu, L.; Zheng, B.; Hu, K.; Yan, S.; Jiang, Z. Effects of nitrogen source on schizophyllan and beta-1,3-glucanase produced by Schizophyllum commune (2018), Mod. Food Sci. Technol., 34, 77-82 .